Text mining of the figure suggests these Homo sapiens genes: FGFR3, HADHA, PLAT, BDNF, BDNF-AS, MMP1, MMP2, MMP3, MMP7, MMP8, MMP9, MMP10, MMP11, MMP12, MMP13, MMP14, MMP15, MMP16, MMP17, MMP19, MMP20, MMP21, MMP23B, MMP24, MMP25, MMP26, MMP27, MMP28, NGFR, CREB1, CREB3, CREB5, CREB3L1, CREB3L2, CREB3L3, CREB3L4, CREM, ATF1, ATF2, CAMK4, CAMK2G, CAMK1, CAMK1D, CAMK1G, CAMK2A, CAMK2B, CAMK2D, NFATC1, NFATC2, NFATC3, NFATC4, NFAT5, AKT1, AKT2, AKT3, EXOSC1, H3P6, NFKB1, RELA, RELB, REL, NFKB2, HSPG2, PLCE1, PLCZ1, PLCB1, PLCB2, PLCB3, PLCB4, PLCD1, PLCD3, PLCD4, PLCG1, PLCG2, CAMP

Caption: Production and downstream effects of brain-derived neurotrophic factor (BDNF) in airway smooth muscle. Factors such as Ca2+ and signaling intermediates (relevant to asthma) stimulate production of pre-pro-BDNF that is cleaved into pro-BDNF that is packaged into vesicles and secreted. Pro-BDNF can also be intracellularly cleaved via convertases (e.g., furin) into mature BDNF that is also packaged into vesicles, and thus both pro- and mature BDNF are released into the extracellular space. Extracellular pro-BDNF can be cleaved to mature BDNF via proteases such as tissue plasminogen activator or matrix metalloproteinases. BDNF acts on plasma membrane high-affinity full-length tropomyosin-related kinase TrkB-FL receptors or low-affinity p75NTR receptors. In ASM, TrkB-FL is of functional importance. Downstream, TrkB increases [Ca2+]i via the PLC/IP3pathway and increases ASM proliferation and extracellular matrix (ECM) production via different signaling intermediates also relevant to inflammation. Thus, ASM-derived BDNF can interact with inflammatory signaling in the context of asthma
Paper: Neurotrophin Regulation and Signaling in Airway Smooth Muscle. Benjamin B. Roos, et al. Adv Exp Med Biol. ;1304:109-121. PMC11042712, F1
Pathway figure: Neurotrophin Regulation and Signaling in Airway Smooth Muscle
